Crucial environmental factors associated with NK cell function in the TME of breast cancer
Unraveling the breast cancer tumor microenvironment: crucial factors influencing natural killer cell function and therapeutic strategies. Feifei Li, et al. Int J Biol Sci. 2025;21(6). PMC12035885, F2

Crucial environmental factors associated with NK cell function in the TME of breast cancer. a) Hypoxia modulates epigenetics through the HDAC1/PRC2 axis, thereby influencing the NF-κB and STAT signaling pathways. Hypoxia regulates IFN-γ secretion in NK cells. Furthermore, HIF-1α-induced autophagy promotes the degradation of GZMB. b) Glucose, as the primary energy source for NK cells, is critical for the function of these cells. The upregulation of GLUT1/2/3 and TNFα-TNFR2 signaling facilitates glucose uptake, promoting glycolysis and enhancing the antitumor activity of NK cells. c) Lactate production in the TME is tightly coupled with LDHB activity. MCT4 mediates lactate export from tumor cells, whereas MCT1 can reverse the acidic microenvironment. This modulation ultimately augments NKp46 expression and NK cell functionality. d) The hypoxic microenvironment, glycolytic metabolism of tumor cells, and excretion of lactate within breast cancer tumors considerably affect the mitochondrial homeostasis of NK cells. This disruption leads to mitochondrial shrinkage and fragmentation, compromising the antitumor efficacy of NK cells

Automatic matches of the figure's words to Homo sapiens gene names (unchecked): HDAC1, STAT3, GZMB, IFNG, IL2RA, LDHB
